Equation: a 3'-end 2',3'-cyclophospho-ribonucleotide-RNA + a 5'-end dephospho-ribonucleoside-RNA + GTP + H2O = a ribonucleotidyl-ribonucleotide-RNA + GMP + diphosphate + H(+)
Participants:
- a 3'-end 2',3'-cyclophospho-ribonucleotide-RNA: GENERIC:10464; reactive part a 3'-terminal ribonucleotide 2',3'-cyclic phosphate residue (CHEBI:83064)
- a 5'-end dephospho-ribonucleoside-RNA: GENERIC:13936; reactive part 5'-end 5'-dephospho ribonucleotide residue (CHEBI:138284)
- GTP [GTP(4−)]: CHEBI:37565; formula C10H12N5O14P3, charge -4; SMILES Nc1nc2c(ncn2[C@@H]2O[C@H](COP(=O)([O-])OP(=O)([O-])OP(=O)([O-])[O-])[C@@H](O)[C@H]2O)c(=O)[nH]1
- H2O [water]: CHEBI:15377; formula H2O, charge 0; SMILES O
- a ribonucleotidyl-ribonucleotide-RNA: GENERIC:17355; reactive part ribonucleotide-ribonucleotide residue (CHEBI:173118)
- GMP [guanosine 5'-monophosphate(2−)]: CHEBI:58115; formula C10H12N5O8P, charge -2; SMILES Nc1nc2c(ncn2[C@@H]2O[C@H](COP(=O)([O-])[O-])[C@@H](O)[C@H]2O)c(=O)[nH]1
- diphosphate [diphosphate(3−)]: CHEBI:33019; formula HO7P2, charge -3; SMILES O=P([O-])([O-])OP(=O)([O-])O
- H(+) [hydron]: CHEBI:15378; formula H, charge 1; SMILES [H+]
Reaction SMILES (left to right): *[C@@H]1O[C@H](COP(*)(=O)[O-])[C@H]2OP(=O)([O-])O[C@H]21.*O[C@H]1[C@@H](O)[C@H](*)O[C@@H]1CO.NC1=NC2=C(N=CN2[C@@H]2O[C@H](COP(=O)([O-])OP(=O)([O-])OP(=O)([O-])[O-])[C@@H](O)[C@H]2O)C(=O)N1.[H]O[H]>>*O[C@H]1[C@@H](O)[C@H](*)O[C@@H]1COP(=O)([O-])O[C@H]1[C@@H](O)[C@H](*)O[C@@H]1COP(*)(=O)[O-].NC1=NC2=C(N=CN2[C@@H]2O[C@H](COP(=O)([O-])[O-])[C@@H](O)[C@H]2O)C(=O)N1.O=P([O-])([O-])OP(=O)([O-])O.[H+]
Status: approved, chemically balanced.

Enzymes curated in Swiss-Prot (54 proteins, 51 organisms):
- Caenorhabditis elegans: rtcb-1 (P90838; physiological direction left-to-right; experimental; PMID:25366321, PMID:25429148)
- Escherichia coli (strain K12): rtcB (P46850; experimental; PMID:22045815, PMID:22474365, PMID:24218597, PMID:26858100)
- Homo sapiens (Human): RTCB (Q9Y3I0; physiological direction left-to-right; experimental; PMID:24870230, PMID:38493148)
- Pyrobaculum aerophilum (strain ATCC 51768 / DSM 7523 / JCM 9630 / CIP 104966 / NBRC 100827 / IM2): rtcB (Q8ZY09; experimental; PMID:21209330)
- Pyrococcus horikoshii (strain ATCC 700860 / DSM 12428 / JCM 9974 / NBRC 100139 / OT-3): rtcB (O59245; experimental; PMID:22320833)
- Aedes aegypti (Yellowfever mosquito) (Culex aegypti): AAEL003336 (Q17FP1; by sequence model)
- Aeropyrum pernix (strain ATCC 700893 / DSM 11879 / JCM 9820 / NBRC 100138 / K1): rtcB (Q9YB37; by similarity)
- Anopheles gambiae (African malaria mosquito): AGAP008147 (Q7Q412; by sequence model)
- Archaeoglobus fulgidus (strain ATCC 49558 / DSM 4304 / JCM 9628 / NBRC 100126 / VC-16): rtcB (O29399; by similarity)
- Bos taurus (Bovine): RTCB (Q5E9T9; physiological direction left-to-right; by similarity)
- Branchiostoma floridae (Florida lancelet) (Amphioxus): BRAFLDRAFT_216547 (C3YN79; by sequence model)
- Brugia malayi (Filarial nematode worm): Bm1_49220 (A8QC60; by sequence model)
- Chlamydomonas reinhardtii (Chlamydomonas smithii): CHLREDRAFT_139581 (A8JC00; by sequence model)
- Culex quinquefasciatus (Southern house mosquito) (Culex pungens): CPIJ004874 (B0WCT9; by sequence model); CPIJ019543 (B0XKF3; by sequence model)
- Danio rerio (Zebrafish) (Brachydanio rerio): rtcb (Q6NZS4; physiological direction left-to-right; by similarity)
- Dictyostelium discoideum (Social amoeba): DDB_G0278481 (Q54Y09; by sequence model)
- Drosophila melanogaster (Fruit fly): RtcB (Q9VIW7; physiological direction left-to-right; by similarity)
- Entamoeba dispar (strain ATCC PRA-260 / SAW760): EDI_022970 (B0EAV2; by sequence model); EDI_260790 (B0EIW5; by sequence model)
- Entamoeba histolytica (strain ATCC 30459 / HM-1:IMSS / ABRM): EHI_169260 (C4M244; by sequence model); EHI_184560 (C4M6T2; by sequence model)
- Escherichia coli (strain ATCC 25922 / DSM 1103 / LMG 8223 / NCIMB 12210 / NCTC 12241 / WDCM 00013 / Seattle 1946): rtcB1 (P0DX92; curator inference; PMID:35858322)
- Macaca fascicularis (Crab-eating macaque) (Cynomolgus monkey): RTCB (Q4R6X4; physiological direction left-to-right; by similarity)
- Methanocaldococcus jannaschii (strain ATCC 43067 / DSM 2661 / JAL-1 / JCM 10045 / NBRC 100440) (Methanococcus jannaschii): rtcB (Q58095; by similarity)
- Methanococcus maripaludis (strain DSM 14266 / JCM 13030 / NBRC 101832 / S2 / LL): rtcB (Q6LXF9; by similarity)
- Methanopyrus kandleri (strain AV19 / DSM 6324 / JCM 9639 / NBRC 100938): rtcB (Q8TUS2; by similarity)
- Methanothermobacter thermautotrophicus (strain ATCC 29096 / DSM 1053 / JCM 10044 / NBRC 100330 / Delta H) (Methanobacterium thermoautotrophicum): rtcB (O27634; by similarity)
- Micromonas commoda (Picoplanktonic green alga): MICPUN_59883 (C1E9Y5; by sequence model)
- Micromonas pusilla (strain CCMP1545) (Picoplanktonic green alga): MICPUCDRAFT_24370 (C1MI97; by sequence model)
- Monosiga brevicollis (Choanoflagellate): 24995 (A9UXG6; by sequence model)
- Mus musculus (Mouse): Rtcb (Q99LF4; physiological direction left-to-right; by similarity)
- Mycobacterium bovis (strain ATCC BAA-935 / AF2122/97): rtcB (P59975; by similarity)
- Mycobacterium tuberculosis (strain ATCC 25618 / H37Rv): rtcB (P9WGW5; by similarity)
- Mycobacterium tuberculosis (strain CDC 1551 / Oshkosh): rtcB (P9WGW4; by similarity)
- Nanoarchaeum equitans (strain Kin4-M): rtcB (Q74MJ0; by similarity)
- Nematostella vectensis (Starlet sea anemone): v1g198406 (A7RKF6; by sequence model)
- Ostreococcus lucimarinus (strain CCE9901): OSTLU_25152 (A4S3S3; by sequence model)
- Ostreococcus tauri (Marine green alga): Ot10g01930 (Q00ZY2; by sequence model)
- Papio anubis (Olive baboon): RTCB (A9CB42; physiological direction left-to-right; by similarity)
- Plasmodium berghei (strain Anka): RTCB (Q4YUZ9; physiological direction left-to-right; by similarity)
- Plasmodium falciparum (isolate 3D7): RTCB (Q8IIU6; physiological direction left-to-right; by similarity)
- Plasmodium knowlesi (strain H): PKH_090290 (B3L4K9; by sequence model)
- Plasmodium yoelii yoelii: PY03776 (Q7RI54; by sequence model)
- Pyrococcus abyssi (strain GE5 / Orsay): rtcB (Q9V168; by similarity)
- Pyrococcus furiosus (strain ATCC 43587 / DSM 3638 / JCM 8422 / Vc1): rtcB (Q8U0H4; by similarity)
- Rattus norvegicus (Rat): Rtcb (Q6AYT3; physiological direction left-to-right; by similarity)
- Sus scrofa (Pig): RTCB (Q19PY3; physiological direction left-to-right; by similarity)
- Thalassiosira pseudonana (Marine diatom) (Cyclotella nana): THAPSDRAFT_41953 (B8LBM8; by sequence model)
- Theileria annulata: TA10620 (Q4U923; by sequence model)
- Theileria parva (East coast fever infection agent): TP04_0661 (Q4N1R8; by sequence model)
- Thermococcus kodakarensis (strain ATCC BAA-918 / JCM 12380 / KOD1) (Pyrococcus kodakaraensis (strain KOD1)): rtcB (Q5JCZ1; by similarity)
- Trichoplax adhaerens (Trichoplax reptans): TRIADDRAFT_18395 (B3RID0; by sequence model)
- Xenopus tropicalis (Western clawed frog) (Silurana tropicalis): rtcb (Q561P3; physiological direction left-to-right; by similarity)

Literature: PMID:24218597, PMID:21757685, PMID:26385509, PMID:26858100, PMID:22320833, PMID:21224389, PMID:22045815, PMID:22474365, PMID:22730297

Enzyme classification: EC 6.5.1.8, 3'-phosphate/5'-hydroxy nucleic acid ligase
Gene Ontology function: GO:0170057 RNA ligase (GTP) activity
Cross-references: EcoCyc RXN0-6566; MetaCyc RXN0-6566
Comment: Multi-step reaction: RHEA:68056 + RHEA:68084 + RHEA:68088 + RHEA:68092
Rhea entry RHEA:68080.
